MNXR148201: beta-D-Galactosyl-1,4-beta-D-glucosylceramide N-acetylhexosaminohydrolase

Reaction: a ganglioside GA2 (d18:1(4E)) (MNXM1104129) + H2O (WATER) = N-acetyl-alpha-D-galactosamine (MNXM1105934) + LacCer (MNXM732114)
Not balanced or not checked.
Compounds:
- a ganglioside GA2 (d18:1(4E)) (MNXM1104129; chebi:27731), C39H69N2O18*, charge 0, SMILES [*]C(=O)N[C@@H](CO[C@@H]1O[C@H](CO)[C@@H](O[C@@H]2O[C@H](CO)[C@H](O[C@@H]3O[C@H](CO)[C@H](O)[C@H](O)[C@H]3NC(C)=O)[C@H](O)[C@H]2O)[C@H](O)[C@H]1O)[C@H](O)/C=C/CCCCCCCCCCCCC
- H2O (WATER; mnx:WATER), H2O, charge 0, SMILES [H]O[H]
- N-acetyl-alpha-D-galactosamine (MNXM1105934; chebi:40356), C8H15NO6, charge 0, SMILES CC(=O)N[C@@H]1[C@@H](O)[C@@H](O)[C@@H](CO)O[C@@H]1O
- LacCer (MNXM732114; seedM:cpd00947), C31H56NO13*, charge 0, SMILES [*]C(=O)N[C@@H](CO[C@@H]1O[C@H](CO)[C@@H](O[C@@H]2O[C@H](CO)[C@H](O)[C@H](O)[C@H]2O)[C@H](O)[C@H]1O)[C@H](O)/C=C/CCCCCCCCCCCCC
EC numbers: 3.2.1.52 (beta-N-acetylhexosaminidase)

The same reaction in each source database:
- ModelSEED rxn02495 (beta-D-Galactosyl-1,4-beta-D-glucosylceramide N-acetylhexosaminohydrolase; N-acetylhexosaminohydrolase; R03492; beta-D-Galactosyl-1,4-beta-D-glucosylceramide): H2O + GA2 = N-Acetyl-D-chondrosamine + LacCer
